APOC1: pathway-derived functional interactions
Reactome functional interaction network. Organism: Homo sapiens.

APOC1 is functionally linked, without direction, to [same complex, shared input] APOB, APOBR, APOC4, LSR, VLDLR.